Curated chemical-gene interactions, Comparative Toxicogenomics Database
Organism: Rattus norvegicus

Interactions in context:
- the compound inhibits the reaction [Lipopolysaccharides results in increased expression of NOS2 protein] (PMID 11961057)

Compound: 1-(beta-naphthylmethyl)-6,7-dihydroxy-1,2,3,4-tetra-hydroisoquinoline (MeSH C495109)
